# UDP-N-acetyl-D-glucosamine + G00015 <=> UDP + G13030
KEGG reaction R07623

[Equation]
UDP-N-acetyl-D-glucosamine + G00015 <=> UDP + G13030

[Enzymes]
- (EC 2.4.1.-)

[Orthologs]
- mannosyl alpha-1,6-glycoprotein beta-1,6-N-acetyl-glucosaminyltransferase, isozyme B (MGAT5B, K09661): human MGAT5B
